SEPTIN7P2 (Homo sapiens): relations recorded in Comparative Toxicogenomics Database
This database curates links between chemicals and genes. Its gene-to-gene pairs are inferred by rule, often only because both genes are linked to the same chemical, so the cited papers may not show a direct effect.

SEPTIN7P2 has its expression controlled by NOG [PMID 27188386].
SEPTIN7P2 is affected by N,N-diethyl-m-toluamide [PMID 28991164]; S-(1,2-dichlorovinyl)-L-cysteine [PMID 33725128]; butanal [PMID 26079696]; dorsomorphin [PMID 27188386]; fipronil [PMID 28991164]; geldanamycin [PMID 26705709]; methyl methanesulfonate [PMID 23649840]; valproic acid [PMID 26272509, 27188386, 28001369].